glycyl-L-lysine(out) + 2 H(+)(out) = glycyl-L-lysine(in) + 2 H(+)(in)
Rhea reaction RHEA:76171

Participants:
- glycyl-L-lysine [Gly-Lys(1+)] (outside): CHEBI:194323; formula C8H18N3O3, charge 1; SMILES [NH3+]CCCC[C@H](NC(=O)C[NH3+])C(=O)[O-]
- 2 x H(+) [hydron] (outside): CHEBI:15378; formula H, charge 1; SMILES [H+]
- glycyl-L-lysine [Gly-Lys(1+)] (inside): CHEBI:194323; formula C8H18N3O3, charge 1; SMILES [NH3+]CCCC[C@H](NC(=O)C[NH3+])C(=O)[O-]
- 2 x H(+) [hydron] (inside): CHEBI:15378; formula H, charge 1; SMILES [H+]
Reaction SMILES (left to right): [NH3+]CCCC[C@H](NC(=O)C[NH3+])C(=O)[O-].[H+].[H+]>>[NH3+]CCCC[C@H](NC(=O)C[NH3+])C(=O)[O-].[H+].[H+]
Status: approved, transport across a membrane, chemically balanced.
Specific form of: a dipeptide(out) + 2 H(+)(out) = a dipeptide(in) + 2 H(+)(in) (RHEA:76179)

Enzymes curated in Swiss-Prot (5 proteins, 5 organisms):
- Rattus norvegicus (Rat): Slc15a2, Solute carrier family 15 member 2 (Q63424; physiological direction left-to-right; experimental; PMID:9915809)
- Danio rerio (Zebrafish) (Brachydanio rerio): slc15a2, Solute carrier family 15 member 2 (B0S6T2; physiological direction left-to-right; by similarity)
- Homo sapiens (Human): SLC15A2, Solute carrier family 15 member 2 (Q16348; physiological direction left-to-right; by similarity)
- Mus musculus (Mouse): Slc15a2, Solute carrier family 15 member 2 (Q9ES07; physiological direction left-to-right; by similarity)
- Oryctolagus cuniculus (Rabbit): SLC15A2, Solute carrier family 15 member 2 (P46029; physiological direction left-to-right; by similarity)

Literature: PMID:9915809
